RHEA:31955: 9beta-pimara-7,15-diene + reduced [NADPH--hemoprotein reductase] + O2 = 9beta-pimara-7,15-dien-19-ol + oxidized [NADPH--hemoprotein reductase] + H2O + H(+)

Participants:
- 9beta-pimara-7,15-diene [9β-pimara-7,15-diene]: CHEBI:50067; formula C20H32, charge 0; SMILES C=C[C@]1(C)CC[C@@H]2C(=CC[C@H]3C(C)(C)CCC[C@]23C)C1
- reduced [NADPH--hemoprotein reductase]: GENERIC:11964; reactive part FMNH2 (CHEBI:57618)
- O2 [dioxygen]: CHEBI:15379; formula O2, charge 0; SMILES O=O
- 9beta-pimara-7,15-dien-19-ol [9β-pimara-7,15-dien-19-ol]: CHEBI:63656; formula C20H32O, charge 0; SMILES C=C[C@]1(C)CC[C@@H]2C(=CC[C@H]3[C@@](C)(CO)CCC[C@]23C)C1
- oxidized [NADPH--hemoprotein reductase]: GENERIC:11965; reactive part FMN (CHEBI:58210)
- H2O [water]: CHEBI:15377; formula H2O, charge 0; SMILES O
- H(+) [hydron]: CHEBI:15378; formula H, charge 1; SMILES [H+]
Reaction SMILES (left to right): [H][C@@]12C/C=C3/C[C@](C)(C=C)CC[C@@]3([H])[C@@]1(C)CCCC2(C)C.CC1=C(C)C=C2C(=C1)NC1=C(NC(=O)NC1=O)N2C[C@H](O)[C@H](O)[C@H](O)COP(=O)([O-])[O-].O=O>>[H][C@@]12C/C=C3/C[C@](C)(C=C)CC[C@@]3([H])[C@@]1(C)CCC[C@]2(C)CO.CC1=C(C)C=C2C(=C1)/N=C1/C(=O)[N-]C(=O)N=C1N2C[C@H](O)[C@H](O)[C@H](O)COP(=O)([O-])[O-].[H]O[H].[H+]
Status: approved, chemically balanced.
Cross-references: MetaCyc RXN-12880; KEGG R09862
Comment: RHEA:31955 part of RHEA:31951.

Literature: PMID:21175892
